2-deoxy-D-ribose 1-phosphate degradation in Lactiplantibacillus plantarum (strain ATCC BAA-793 / NCIMB 8826 / WCFS1) (Lactobacillus plantarum)

Class: Carbohydrate degradation

Sub-pathway: D-glyceraldehyde 3-phosphate and acetaldehyde from 2-deoxy-alpha-D-ribose 1-phosphate
Step 2 of 2: Deoxyribose-phosphate aldolase, gene deoC (lp_0497), UniProt Q88Z64, EC 4.1.2.4
  2-deoxy-D-ribose 5-phosphate = D-glyceraldehyde 3-phosphate + acetaldehyde [RHEA:12821]
  Location: Cytoplasm
  Evidence for the pathway: by sequence model
